ZNF24 (Homo sapiens): relations recorded in Comparative Toxicogenomics Database

ZNF24 is affected by 2,2',4,4'-Tetrabromodiphenyl ether [PMID 19095052]; FR900359 [PMID 37730182]; Lactic Acid [PMID 30851411]; N(alpha)-methyl-L-tryptophan [PMID 31054353]; Zinc deficiency [PMID 18593933]; acrolein [PMID 32699268]; aflatoxin B1 [PMID 27153756]; alpha-pinene [PMID 32699268]; benzo[a]pyrene [PMID 27901495]; benzo[a]pyrene diol epoxide I [PMID 19150397, 20018196]; cadmium atom [PMID 35301059]; caffeine [PMID 35688186]; dicrotophos [PMID 28302478]; doxorubicin [PMID 29803840]; hydrogen peroxide [PMID 18951874]; methyl methanesulfonate [PMID 23649840]; ozone [PMID 32699268, 35430440]; sodium arsenite [PMID 28595984]; sunitinib [PMID 31533062]; theophylline [PMID 18951874]; trichostatin A [PMID 28542535]; urethane [PMID 28818685]; valproic acid [PMID 22083351, 23179753, 24383497, 25979313, 27188386]; volatile organic compound [PMID 32699268].